Nassar2022 - Metagenomics Classification Task for Scientific Literature Text (BioModels BIOMD0000001068)

This is a use case to show that, given any automatic metagenomic classification model for the documents, we can convert those to ONNX (Open Neural Network Exchange) format; it also consists of the Dockerfile that can be used to prepare a docker image. This conversion ensures interoperability and open access. The ONNX format utility can perform the following essential tasks: model conversion, inference, inspection, and optimization. Reference: 1) https://github.com/elixir-europe/biohackathon-projects-2022/tree/main/9 2) https://www.ebi.ac.uk/biomodels/search?query=Maaly+Nassar&domain=biomodels 3) https://gitlab.com/maaly7/emerald_metagenomics_annotations 4) This model is built upon the model of the following publication: Maaly Nassar, Alexander B Rogers, Francesco Talo', Santiago Sanchez, Zunaira Shafique, Robert D Finn, Johanna McEntyre, A machine learning framework for discovery and enrichment of metagenomics metadata from open access publications, GigaScience, Volume 11, 2022, giac077, https://doi.org/10.1093/gigascience/giac077
Publication: A machine learning framework for discovery and enrichment of metagenomics metadata from open access publications. | Maaly Nassar, Rogers AB, Talo' F, Sanchez S, Shafique Z, Finn RD, McEntyre J | GigaScience , 8/ 2022 , Volume 11 , pages: giac077 , DOI: 10.1093/gigascience/giac077 | European Molecular Biology Laboratory, European Bioinformatics Institute (EMBL-EBI), Wellcome Trust Genome Campus, Hinxton, Cambridge CB10 1SD, UK. | Metagenomics is a culture-independent method for studying the microbes inhabiting a particular environment. Comparing the composition of samples (functionally/taxonomically), either from a longitudinal study or cross-sectional studies, can provide clues into how the microbiota has adapted to the environment. However, a recurring challenge, especially when comparing results between independent studies, is that key metadata about the sample and molecular methods used to extract and sequence the genetic material are often missing from sequence records, making it difficult to account for confounding factors. Nevertheless, these missing metadata may be found in the narrative of publications describing the research. Here, we describe a machine learning framework that automatically extracts essential metadata for a wide range of metagenomics studies from the literature contained in Europe PMC. This framework has enabled the extraction of metadata from 114,099 publications in Europe PMC, including 19,900 publications describing metagenomics studies in European Nucleotide Archive (ENA) and MGnify. Using this framework, a new metagenomics annotations pipeline was developed and integrated into Europe PMC to regularly enrich up-to-date ENA and MGnify metagenomics studies with metadata extracted from research articles. These metadata are now available for researchers to explore and retrieve in the MGnify and Europe PMC websites, as well as Europe PMC annotations API.

Format: Open Neural Network Exchange

Annotations: is; BioModels Database MODEL2304210001; isDescribedBy